Regulon: mcbR regulon
Organism: Corynebacterium glutamicum ATCC 13032
Source: CoryneRegNet 7
Regulator gene: cg3253

Repressed targets (46):
Operon starting at cg0737
  - cg0735: predicted, PMID 15853877
  - cg0737: site tagaccaagctgtaca, predicted, PMID 15853877
  - cg0736: predicted, PMID 15853877
- metX (cg0754): site tagacagagctgtcca, predicted, PMID 15853877, 18800184
- cg1147: site tagactgaattgtcta, predicted, PMID 15853877
Operon starting at cg1151
  - ssiE (cg1151): site tagacaaagatgtcta, predicted, PMID 15853877
  - ssiF (cg1152): predicted, PMID 15853877
  - ssiG (cg1153): predicted, PMID 15853877
- ssuD2 (cg1156): site tagaccgtgtggtcta, predicted, PMID 15853877
- metE (cg1290): site tcaagcagaaagtctt and cagaccgagcagtcta, predicted, PMID 15853877, 18800184
Operon starting at cg1337
  - thrB (cg1338): experimental, PMID 15853877
  - hom (cg1337): site tgaacagcttggtcta, experimental, PMID 15853877
Operon starting at cg1376
  - ssuC (cg1377): predicted, PMID 15853877
  - ssuD1 (cg1376): site tagacgaagcggtctg and tagacatctcggtcta and tagaccgcttagtctt, predicted, PMID 15853877
  - ssuB (cg1379): predicted, PMID 15853877
  - ssuA (cg1380): predicted, PMID 15853877
Operon starting at cg1386
  - fixA (cg1386): site tagactggtttgtctg, predicted, PMID 15853877
  - fixB (cg1387): predicted, PMID 15853877
  - nifS1 (cg1388): predicted, PMID 15853877
Operon starting at cg2678
  - cg2674: predicted, PMID 15853877
  - cg2675: predicted, PMID 15853877
  - cg2678: site tataccgatcagtcta, predicted, PMID 15853877
  - cg2676: predicted, PMID 15853877
  - cg2677: predicted, PMID 15853877
- metB (cg2687): site tggacagcttggtcta, predicted, PMID 15853877, 18800184
- cysK (cg2833): site tgaacagaactgtcta, experimental, PMID 15853877, 16159395
Operon starting at cg3118
  - cg3112: predicted, PMID 15853877, 16159395
  - cg3113: predicted, PMID 15853877, 16159395
  - cysD (cg3115): predicted, PMID 15853877, 16159395
  - cysI (cg3118): site tagacagatcggtcta, experimental, PMID 15853877, 16159395
  - cysN (cg3114): predicted, PMID 15853877, 16159395
  - cysH (cg3116): predicted, PMID 15853877, 16159395
  - cg3117: predicted, PMID 15853877, 16159395
- cysJ (cg3119): site cagaccaagcggtcta, predicted, PMID 15853877, 16159395
- cg3132: site tagaccgtatcgttca and tagactatgcagtcta, predicted, PMID 15853877
- mcbR (cg3253): site cgaaccggtttgtcta, experimental, PMID 15853877
- cg0012: site tagaccatacggtcta and tagactgaacggtcta, predicted, PMID 15853877
- cg0156: site tagacagcgttgtcta and cagacaatgcggtcta, predicted, PMID 15853877
- metY (cg0755): site tataccacacagtcta and tagaccaagctgttca, experimental, PMID 15853877, 18800184
- metH (cg1701): site cgtactaagctgtcta and taggcggcgttgaaaa, predicted, PMID 15853877, 18800184
- cg1739: site tagactaagcggtatg, predicted, PMID 17380901
Operon starting at cg1807
  - metK (cg1806): site tagacagcttggtcta and tagaaaaatccagcta, experimental, PMID 15853877, 18800184
Operon starting at cg3372
  - cg3373: predicted, PMID 15853877
  - cg3374: predicted, PMID 15853877
  - cg3372: site tagacagcatggtcta, predicted, PMID 15853877
  - cg3375: predicted, PMID 15853877
